# 5-phospho-beta-D-ribosylaminium(1-)
Type: small molecule
Organism: Homo sapiens
Identifier: CHEBI:58681

Targets:
5-phospho-beta-D-ribosylaminium(1-) (small molecule) up-regulates the quantity of N(1)-(5-phospho-beta-D-ribosyl)glycinamide(1-) (small molecule) as its precursor. PMID 34283828